Organism: Homo sapiens

Subunits:
DNA mismatch repair protein Mlh1 (MLH1, UniProt P40692). Heterodimerizes with PMS2 to form MutL alpha, a component of the post-replicative DNA mismatch repair system (MMR). DNA repair is initiated by MutS alpha (MSH2-MSH6) or MutS beta (MSH2-MSH6) binding to a dsDNA mismatch, then MutL alpha is recruited to the heteroduplex. Assembly of the MutL-MutS-heteroduplex ternary complex in presence of RFC and PCNA is sufficient to activate endonuclease activity of PMS2. It introduces single-strand breaks near the mismatch and thus generates new entry points for the exonuclease EXO1 to degrade the strand containing the mismatch. DNA methylation would prevent cleavage and therefore assure that only the newly mutated DNA strand is going to be corrected. MutL alpha (MLH1-PMS2) interacts physically with the clamp loader subunits of DNA polymerase III, suggesting that it may play a role to recruit the DNA polymerase III to the site of the MMR. Also implicated in DNA damage signaling, a process which induces cell cycle arrest and can lead to apoptosis in case of major DNA damages. Heterodimerizes with MLH3 to form MutL gamma which plays a role in meiosis.
PMS1 protein homolog 1 (PMS1, UniProt P54277). Probably involved in the repair of mismatches in DNA.

Enzyme or complex: MutL-beta complex